# TUBGCP6
Type: protein
Organism: Homo sapiens
Identifier: Q96RT7
Protein name: Gamma-tubulin complex component 6

Curated causal relations that act on it:
PLK4 (Serine/threonine-protein kinase PLK4) up-regulates the activity of TUBGCP6 by phosphorylation at Ser1465 (PVDPQVQsAADETAV), Ser1087 (HGHVSNAsISLGESV), Ser1176 (ISLGESVsDMAPARP), Ser392 (VSGASPEsISSLLSE), Ser1168 (HGHVSDAsISLGESV), Ser1114 (HGHVSNAsIRVGENV), Ser1437 (RYPDSYEsMSEPPIA), Ser1195 (HGHVSDAsISLGESV), Ser1249 (HGHVSDAsISLGEPV), Ser1060 (HGHVSDAsIRVGENV).
  Evidence (PMID 22302995; in vitro): Plk4 interacts with and phosphorylates GCP6. we show that GCP6 is an integral component of the centriole and required for centriole duplication. Moreover, we find that GCP6 interacts in vitro and in vivo with Plk4. We show that phosphorylation of GCP6 by Plk4 is required for Plk4-induced centriole overduplication.